MNXR143268: Phosphatidic acid synthase (Saureus)

Reaction: 24 hexadecanoate + 792 Fatty acid (Anteiso-C15:0) + 350 Fatty acid (Anteiso-C17:0) + 169 Fatty acid (Iso-C15:0) + 33 Fatty acid (iso-C16:0) + 150 Fatty acid (Iso-C17:0) + 13 Fatty acid (Iso-C14:0) + 116 octadecanoate + 4 tetradecanoate + 1000 sn-glycerol 3-phosphate + 186 Fatty Acid (Anteiso-C19:0) + 63 Fatty Acid (C20:0) = 20 Phosphatidate (Saureus)
Not balanced or not checked.

The same reaction in each source database:
- BiGG PASYN_SA (Phosphatidic acid synthase (Saureus)): 0.02 Phosphatidate (Saureus) = Glycerol 3-phosphate + 0.024 Hexadecanoate (n-C16:0) + 0.116 Octadecanoate (n-C18:0) + 0.004 Tetradecanoate (n-C14:0) + 0.15 Fatty acid (Iso-C17:0) + 0.35 Fatty acid (Anteiso-C17:0) + 0.186 Fatty Acid (Anteiso-C19:0) + 0.013 Fatty acid (Iso-C14:0) + 0.063 Fatty Acid (C20:0) + 0.169 Fatty acid (Iso-C15:0) + 0.792 Fatty acid (Anteiso-C15:0) + 0.033 Fatty acid (iso-C16:0)
